Organism: Rattus norvegicus
Source: PhosphoSitePlus regulatory sites

Modified sites with a known effect (4):
- Y253 phosphorylation: APGSQDIyDVPPVRG | process: cell motility, altered | PMID 12972425
- Y347 phosphorylation: APGSQDIyDVPPVRG | process: cell motility, altered | PMID 12972425
- Y762 phosphorylation: EGGWMEDyDYVHLQG | domain CAS_C | function: molecular association, regulation; phosphorylation | protein binding: Src (induced); Lck (induced); Fyn (induced) | PMID 16245368; 8621540; 9360983
- Y764 phosphorylation: GWMEDYDyVHLQGKE | domain CAS_C | function: molecular association, regulation | protein binding: Fyn (induced) | PMID 9360983

Protein: Bcar1 (BCAR1 scaffold protein, Cas family member)
Protein type: Adaptor/scaffold; Motility/polarity/chemotaxis
UniProt: Q63767
